CKS2: pathway-derived functional interactions
Reactome functional interaction network. Organism: Homo sapiens.

- CKS2 is acted on by [expression control] RFX5.